EC 2.1.1.267: flavonoid 3',5'-methyltransferase (BRENDA) (part 1 of 2)
Reaction: S-adenosyl-L-methionine + a 3'-hydroxyflavonoid = S-adenosyl-L-homocysteine + a 3'-methoxyflavonoid
Class: Transferases > Transferring one-carbon groups > Methyltransferases
Synonyms: anthocyanin O-methyltransferase, AnthOMT, AOMT, AOMT1, AOMT2, AOMT3, CrCOMT2, CrOMT2, flavonoid 3',5'-O-dimethyltransferase, flavonoid O-methyltransferase, methyltransferase, flavonoid, OMT2, OMT3, ROMT-15, ROMT-17
KEGG pathways: Biosynthesis of secondary metabolites; Flavone and flavonol biosynthesis
MetaCyc pathways: chrysoeriol biosynthesis; eupatolitin 3-O-glucoside biosynthesis; methylquercetin biosynthesis; phenylpropanoids methylation (ice plant); polymethylated myricetin biosynthesis (tomato); polymethylated quercetin biosynthesis; quercetin sulfate biosynthesis; syringetin biosynthesis; tricin biosynthesis

Cacace, S.; Schröder, G.; Wehinger, E.; Strack, D.; Schmidt, J.; Schröder, J. A flavonol O-methyltransferase from Catharanthus roseus performing two sequential methylations (2003), Phytochemistry, 62, 127-137.
Organisms: Catharanthus roseus
Protein: Q8GSN1 (Madagascar periwinkle; Q8GSN1: gene CrOMT2)
Natural substrates and products: CROMT2 is involved in biosynthesis of glycosides and anthocyanins; OMT2 performs two sequential methylations at the 3'-and 5'-positions of the B-ring in myricetin (flavonol) and dihydromyricetin (dihydroflavonol); S-adenosyl-L-methionine + myricetin -> ? (involvement in biosynthesis of flavonol glycosides and anthocyanins)
Substrates and products: no activity with kaempferol, dihydrokaempferol, caffeate and caffeate esters; S-adenosyl-L-methionine + 2,3-dihydromyricetin -> S-adenosyl-L-homocysteine + 3'-O-methyl-2,3-dihydromyricetin; S-adenosyl-L-methionine + 3'-O-methyl-2,3-dihydromyricetin -> S-adenosyl-L-homocysteine + 3',5'-di-O-methyl-2,3-dihydromyricetin (product: i.e. syringetin); S-adenosyl-L-methionine + 3'-O-methyl-2,3-dihydroquercetin -> S-adenosyl-L-homocysteine + 3',4'-di-O-methyl-2,3-dihydroquercetin; S-adenosyl-L-methionine + 3'-O-methylmyricetin -> S-adenosyl-L-homocysteine + 3',5'-di-O-methylmyricetin; S-adenosyl-L-methionine + 3'-O-methylquercetin -> S-adenosyl-L-homocysteine + 3',4'-di-O-methylquercetin; S-adenosyl-L-methionine + dihydromyricetin -> ? (two sequential methylations at the 3'- and 5'-positions of the B-ring in dihydromyricetin); S-adenosyl-L-methionine + dihydromyricetin -> S-adenosyl-L-homocysteine + ? (54% of the activity with myricetin); S-adenosyl-L-methionine + dihydroquercetin -> S-adenosyl-L-homocysteine + ? (22% of the activity with myricetin); S-adenosyl-L-methionine + dihydroquercetin -> S-adenosyl-L-homocysteine + 3'-O-methyl-2,3-dihydroquercetin; S-adenosyl-L-methionine + myricetin -> ? (two sequential methylations at the 3'- and 5'-positions of the B-ring in myricetin, activity is strictly confined to flavonols and dihydroflavonols, it requires at least 2 B-ring hydroxyl groups); S-adenosyl-L-methionine + myricetin -> S-adenosyl-L-homocysteine + syringetin; S-adenosyl-L-methionine + myricetin -> S-adenosyl-L-homocysteine + 3'-O-methylmyricetin (best substrate); S-adenosyl-L-methionine + quercetin -> S-adenosyl-L-homocysteine + 3'-O-methylquercetin (low activity)
Specific activity: 0.000219 µmol/min/mg
Function: metabolism (CrOMT2 is involved in the biosynthesis of flavonol glycosides and anthocyanins in Catharanthus roeus)
Source tissue: cell suspension culture; cell suspension culture (dark-grown)
Subunits: x * 39145, sequence calculation
Molecular weight: 39000 Da (SDS-PAGE); 39145 Da (x * 39145, sequence calculation)
pH optimum: 7.5 (assay at)
Cloning: gene CrOMT2, DNA and amino acid sequence determination and analysis, sequence comparison and phylogenetic tree, expression as His-tagged enzyme in Escherichia coli
Purification: recombinant His-tagged OMT2 by nickel affinity chromatography
Names used: CrOMT2; OMT2

Jeong, K.; Lee, J.; Kang, D.; Lee, J.; Hwang, Y.; Kim, Y. Flavonoids as substrates of Bacillus halodurans O-methyltransferase (2008), Bull. Korean Chem. Soc., 29, 1311-1314.
Organisms: Halalkalibacterium halodurans
Substrates and products: S-adenosyl-L-methionine + fisetin -> S-adenosyl-L-homocysteine + ? (analysis of binding constant and docking energy); S-adenosyl-L-methionine + luteolin -> S-adenosyl-L-homocysteine + ? (analysis of binding constant and docking energy); S-adenosyl-L-methionine + myricetin -> S-adenosyl-L-homocysteine + ? (analysis of binding constant and docking energy); S-adenosyl-L-methionine + quercetin -> S-adenosyl-L-homocysteine + ? (analysis of binding constant and docking energy)
Metals and ions: Ca2+ (interactions between flavonoid and enzyme are enhanced by metal-mediated electrostatic interactions in substrate binding site. Ca2+ and Mg2+ show similar effects); Mg2+ (interactions between flavonoid and enzyme are enhanced by metal-mediated electrostatic interactions in substrate binding site. Ca2+ and Mg2+ show similar effects)

Lee, Y.; Kim, B.; Chong, Y.; Lim, Y.; Ahn, J. Cation dependent O-methyltransferases from rice (2008), Planta, 227, 641-647.
Organisms: Oryza sativa
Protein: ROMT-15 (Q9XGP7) (isoform ROMT-15; isoform ROMT-17)
Substrates and products: 2 S-adenosyl-L-methionine + myricetin -> 2 S-adenosyl-L-homocysteine + syringetin (the enzyme also catalyzes the methylation of luteolin, tricetin and caffeoyl-CoA. ROMT-15 exhibits similar kcat/Km values for the four substrates. ROMT-15 can not utilize naringenin, apigenin, or kaempferol. The 2,3-double bond and the O-dihydroxyl group are both required for catalytic activity; product: syringetin is the 3',5'-dimethyl ether of myricetin); 2 S-adenosyl-L-methionine + myricetin -> 2 S-adenosyl-L-homocysteine + syringetin (the enzyme also catalyzes the methylation of luteolin, tricetin and caffeoyl-CoA. ROMT-17 prefers tricetin. ROMT-15 can not utilize naringenin, apigenin, or kaempferol. The 2,3-double bond and the O-dihydroxyl group are both required for catalytic activity; product: syringetin is the 3',5'-dimethyl ether of myricetin); isoform ROMT-15, no substrate: naringenin, apigenin, kaempferol; isoform ROMT-17, no substrate: naringenin, apigenin, kaempferol; S-adenosyl-L-methionine + 7,8-dihydroxyflavone -> S-adenosyl-L-homocysteine + ?; S-adenosyl-L-methionine + caffeoyl-coenzyme A -> S-adenosyl-L-homocysteine + ? (isoform ROMT-15, 100% of the activity with myricetin); S-adenosyl-L-methionine + caffeoyl-coenzyme A -> S-adenosyl-L-homocysteine + ? (isoform ROMT-17, 100% of the activity with myricetin); S-adenosyl-L-methionine + luteolin -> S-adenosyl-L-homocysteine + ? (isoform ROMT-15, 92% of the activity with myricetin; product: isoform ROMT-15, methylation at 3'-hydroxyl group); S-adenosyl-L-methionine + luteolin -> S-adenosyl-L-homocysteine + ? (isoform ROMT-17, 92% of the activity with myricetin; product: isoform ROMT-17, methylation at 3'-hydroxyl group); S-adenosyl-L-methionine + myricetin -> S-adenosyl-L-homocysteine + syringetin (product: isoform ROMT-15, methylation at 3'-hydroxyl group and at the 5' hydroxyl group); S-adenosyl-L-methionine + myricetin -> S-adenosyl-L-homocysteine + syringetin (product: isoform ROMT-17, methylation at 3'-hydroxyl group and at the 5' hydroxyl group); S-adenosyl-L-methionine + quercetin -> S-adenosyl-L-homocysteine + ? (product: isoform ROMT-15, methylation at 3'-hydroxyl group); S-adenosyl-L-methionine + quercetin -> S-adenosyl-L-homocysteine + ? (product: isoform ROMT-17, methylation at 3'-hydroxyl group); S-adenosyl-L-methionine + tricetin -> S-adenosyl-L-homocysteine + ? (isoform ROMT-15, methylation at 3'-hydroxyl group and at the 5' hydroxyl group. 87% of the activity with myricetin); S-adenosyl-L-methionine + tricetin -> S-adenosyl-L-homocysteine + ? (isoform ROMT-17, methylation at 3'-hydroxyl group and at the 5' hydroxyl group. 87% of the activity with myricetin)
Cofactors: S-adenosyl-L-methionine
Metals and ions: Ca2+ (isoform ROMT-15, poorly substitutes for Mg2+); Ca2+ (isoform ROMT-17, poorly substitutes for Mg2+); Co2+ (isoform ROMT-15, may substitute for Mg2+); Co2+ (isoform ROMT-17, may substitute for Mg2+); Co2+ (the enzyme is metal-dependent, Mg2+ is the best cation for catalytic activity, Co2+ shows 41% of the activity with Mg2+ (with quercetin as substrate)); Co2+ (the enzyme is metal-dependent, Mg2+ is the best cation for catalytic activity, Co2+ shows 82% of the activity with Mg2+ (with quercetin as substrate)); Mg2+ (isoform ROMT-15, required); Mg2+ (isoform ROMT-17, required); Mg2+ (the enzyme is metal-dependent, Mg2+ is the best cation for catalytic activity (with quercetin as substrate)); Mn2+ (the enzyme is metal-dependent, Mg2+ is the best cation for catalytic activity, Mn2+ shows 69% of the activity with Mg2+ (with quercetin as substrate)); Mn2+ (the enzyme is metal-dependent, Mg2+ is the best cation for catalytic activity, Mn2+ shows 74% of the activity with Mg2+ (with quercetin as substrate)); Zn2+ (isoform ROMT-15, poorly substitutes for Mg2+); Zn2+ (isoform ROMT-17, poorly substitutes for Mg2+)
KM: 0.036 mM for tricetin (isoform ROMT-17); 0.044 mM for myricetin (pH 7.5, 37°C); 0.044 mM for myricetin (isoform ROMT-17); 0.072 mM for tricetin (isoform ROMT-15); 0.072 mM for caffeoyl-coenzyme A (isoform ROMT-17); 0.076 mM for caffeoyl-coenzyme A (isoform ROMT-15); 0.08 mM for myricetin (pH 7.5, 37°C); 0.08 mM for myricetin (isoform ROMT-15); 0.09 mM for luteolin (isoform ROMT-15); 0.104 mM for luteolin (isoform ROMT-17)
Source tissue: isoform ROMT-15, expression in all tissues investigated; root; root (isoform ROMT-15, highest expression in root and stem); stem; stem (isoform ROMT-15, highest expression in root and stem); stem (expressed in stems only)
Variants: D168L (isoform ROMT-15, complete loss of activity); D168L (mutation abolishes activity (with quercetin as substrate)); D194L (isoform ROMT-15, complete loss of activity); D194L (mutation abolishes activity (with quercetin as substrate)); D209L (isoform ROMT-17, complete loss of activity); D209L (mutation abolishes activity (with quercetin as substrate)); D234L (isoform ROMT-17, complete loss of activity); D234L (mutation abolishes activity (with quercetin as substrate)); E112L (isoform ROMT-17, 14% loss of activity); E112L (mutation results in 40% loss of activity (with quercetin as substrate)); E69L (isoform ROMT-15, 14% loss of activity); E69L (mutation results in 14% loss of activity (with quercetin as substrate)); N195I (isoform ROMT-15, complete loss of activity); N195I (mutation abolishes activity (with quercetin as substrate)); N235I (isoform ROMT-17, complete loss of activity); N235I (mutation abolishes activity (with quercetin as substrate))
Subunits: x * 27800, calculated, isoform ROMT-15; x * 32000, calculated, isoform ROMT-17; x * 30600, SDS-PAGE, glutathione S-transferase fusion protein; x * 31100, SDS-PAGE, glutathione S-transferase fusion protein
Molecular weight: 27800 Da (x * 27800, calculated, isoform ROMT-15); 30600 Da (x * 30600, SDS-PAGE, glutathione S-transferase fusion protein); 31100 Da (x * 31100, SDS-PAGE, glutathione S-transferase fusion protein); 32000 Da (x * 32000, calculated, isoform ROMT-17)
pH optimum: 7.5 (assay at)
Temperature optimum: 37 °C (assay at)
Cloning: expressed in Escherichia coli as glutathione S-transferase fusion protein; isoform ROMT-15, expression in Escherichia coli; isoform ROMT-17, expression in Escherichia coli
Names used: ROMT-15; ROMT-17

Hugueney, P.; Provenzano, S.; Verries, C.; Ferrandino, A.; Meudec, E.; Batelli, G.; Merdinoglu, D.; Cheynier, V.; Schubert, A.; Ageorges, A. A novel cation-dependent O-methyltransferase involved in anthocyanin methylation in grapevine (2009), Plant Physiol., 150, 2057-2070.
Organisms: Vitis vinifera
Names used: AOMT; CrOMT2

Fournier-Level, A.; Hugueney, P.; Verries, C.; This, P.; Ageorges, A. Genetic mechanisms underlying the methylation level of anthocyanins in grape (Vitis vinifera L.) (2011), BMC Plant Biol., 11, 179.
Organisms: Vitis vinifera
Protein: G0YKW8 (Syrah x Grenache progeny, 32 unrelated cultivars)
Natural substrates and products: S-adenosyl-L-methionine + cyanidin 3-O-beta-D-glucoside -> S-adenosyl-L-homocysteine + peonidin 3-O-beta-D-glucoside + H+; S-adenosyl-L-methionine + delphinidin 3-O-glucoside -> S-adenosyl-L-homocysteine + petunidin 3-O-beta-D-glucoside; S-adenosyl-L-methionine + petunidin 3-O-beta-D-glucoside -> S-adenosyl-L-homocysteine + malvidin 3-O-beta-D-glucoside
Cofactors: S-adenosyl-L-methionine
Function: evolution (the VvAOMT genes cluster results from gene duplication); malfunction (the AOMT2 gene presents two SNPs associated with methylation level. These mutations, probably leading to a structural change of the AOMT2 protein, significantly affect the enzyme specific catalytic efficiency for the 3'-O-methylation of delphinidin 3-O-beta-D-glucoside); ratio of methylated/non-methylated anthocyanins in berry skin of 32 unrelated cultivars, QTL mapping of anthocyanin methylation level, overview; physiological function (VvAOMT2 expression has no direct regulatory effect on anthocyanin methylation, transcriptional regulation of AOMTs and effects on anthocyanin methylation patterns, overview)
Source tissue: fruit (ratio of methylated/non-methylated anthocyanins in berry skin of 32 unrelated cultivars, overview); root hair (quantitative real-time PCR expression profiling of AOMT and AOMT2 in hairy roots, overview)
Cloning: genes AOMT2, AOMT3, and AOMT1, DNA and amino acid sequence determination and analysis, expression analysis, association mapping with VvAOMT1 and VvAOMT2 and methylated anthocyanin profiles, overview
Names used: AOMT; AOMT1; AOMT2; AOMT3

Cho, M.; Park, H.; Park, J.; Lee, S.; Bhoo, S.; Hahn, T. Characterization of regiospecific flavonoid 3'/5'-O-methyltransferase from tomato and its application in flavonoid biotransformation (2012), J. Korean Soc. Appl. Biol. Chem., 55, 749-755.
Organisms: Solanum lycopersicum
Protein: cultivar Micro-Tom
Substrates and products: eriodictyol + S-adenosyl-L-methionine -> homoeriodictyol + S-adenosyl-L-homocysteine (11% of the activity with quercetin); laricitrin + S-adenosyl-L-methionine -> syringetin + S-adenosyl-L-homocysteine (114% of the activity with quercetin); luteolin + S-adenosyl-L-methionine -> chrysoeriol + S-adenosyl-L-homocysteine (42% of the activity with quercetin); enzyme is a regiospecific flavonoid 3'/5'-O-methyltransferase showing higher binding affinity and catalytic efficiency for quercetin and luteolin than for eriodictyol. No substrates: naringenin, apigenin, tricetin, kaempferol, daidzein, genistein; quercetin + S-adenosyl-L-methionine -> isorhamnetin + S-adenosyl-L-homocysteine
KM: 0.00057 mM for quercetin (pH 7.5, 30°C); 0.00074 mM for luteolin (pH 7.5, 30°C); 0.0224 mM for eriodictyol (pH 7.5, 30°C)
kcat: 0.026 s-1 for quercetin (pH 7.5, 30°C); 0.03 s-1 for luteolin (pH 7.5, 30°C); 0.055 s-1 for eriodictyol (pH 7.5, 30°C)
kcat/KM: 2.45 mM-1 s-1 for eriodictyol (pH 7.5, 30°C); 40.5 mM-1 s-1 for luteolin (pH 7.5, 30°C); 45.6 mM-1 s-1 for quercetin (pH 7.5, 30°C)
Source tissue: leaf
Cloning: expression in Escherichia coli
Names used: OMT3

Gomez Roldan, M.V.; Outchkourov, N.; van Houwelingen, A.; Lammers, M.; Romero de la Fuente, I.; Ziklo, N.; Aharoni, A.; Hall, R.D.; Beekwilder, J. An O-methyltransferase modifies accumulation of methylated anthocyanins in seedlings of tomato (2014), Plant J., 80, 695-708.
Organisms: Solanum lycopersicum
Protein: var. MoneyMaker, gene OMT
Natural substrates and products: the enzyme AnthOMT shows a strong affinity for glycosylated anthocyanins, while other flavonoid glycosides and aglycones are much less preferred
Substrates and products: the specificity of AnthOMT is mainly directed towards the 3' and 5' positions of the anthocyanin B-ring, to produce petunidin and malvidin glucosides, and is not active at the 4' position, substrate specificity of enzyme AnthOMT, overview. Poor activity with caffeic acid, no activity with pelargonidin-3-glucoside and delphinidin. AnthOMT is able to methylate the more complex substrates, e.g. an an extract of semi-polar compounds from Ros/Del tomato fruits preparation, resulting in a strong increase in malvidin 3-(4-coumaroyl)-rutinoside-5-glucoside; S-adenosyl-L-methionine + cyanidin 3-O-beta-D-glucoside -> S-adenosyl-L-homocysteine + peonidin 3-O-beta-D-glucoside; S-adenosyl-L-methionine + delphinidin 3-O-beta-D-glucoside -> S-adenosyl-L-homocysteine + petunidin 3-O-beta-D-glucoside (high activity); S-adenosyl-L-methionine + myricitin -> S-adenosyl-L-homocysteine + laricitrin (product: two product isomers); S-adenosyl-L-methionine + quercetin -> S-adenosyl-L-homocysteine + isorhamnetin; S-adenosyl-L-methionine + quercetin 3-O-beta-D-glucoside -> S-adenosyl-L-homocysteine + isorhamnetin 3-O-beta-D-glucoside; S-adenosyl-L-methionine + quercetin 3-O-beta-D-rutinoside -> S-adenosyl-L-homocysteine + isorhamnetin 3-O-beta-D-rutinoside
Cofactors: S-adenosyl-L-methionine
KM: 0.012 mM for delphinidin 3-O-beta-D-glucoside (pH 7.0, 30°C); 0.1 mM for quercetin (pH 7.0, 30°C); 0.437 mM for quercetin 3-O-beta-D-glucoside (pH 7.0, 30°C)
kcat: 0.014 s-1 for quercetin 3-O-beta-D-glucoside (pH 7.0, 30°C); 0.02 s-1 for quercetin (pH 7.0, 30°C); 0.025 s-1 for delphinidin 3-O-beta-D-glucoside (pH 7.0, 30°C)
kcat/KM: 0.032 mM-1 s-1 for quercetin 3-O-beta-D-glucoside (pH 7.0, 30°C); 0.2 mM-1 s-1 for quercetin (pH 7.0, 30°C); 2.08 mM-1 s-1 for delphinidin 3-O-beta-D-glucoside (pH 7.0, 30°C)
Function: malfunction (downregulation of AnthOMT in planta decreases the representation of methylated anthocyanins in tomato tissues as well as overall anthocyanin accumulation); physiological function (role of the enzyme in the diversification of tomato anthocyanins)
Source tissue: cotyledon; fruit; hypocotyl; the OMT gene shows patterns strongly correlating with both accumulation of anthocyanins and expression of anthocyanin biosynthesis genes; root; seedling
Variants: silencing of AnthOMT in hypocotyl tissue, several hypocotyls of three lines (57, 85 and 87) show an anthocyanin profile that is different to that of the wild-type, and show a strong reduction in malvidin-type anthocyanins, while other lines (64, 66 and 71) show only wild-type anthocyanin profiles
Subunits: x * 26300, SDS-PAGE
Molecular weight: 26300 Da (x * 26300, SDS-PAGE)
pH optimum: 7-9
pH range: 5-9 (loss of activity at pH 5.0-6.0, inactive below)
Temperature optimum: 30-40 °C
Cloning: gene OMT, DNA and amino acid sequence determination and analysis, phylogenetic analysis, gene OMT shows patterns strongly correlating with both accumulation of anthocyanins and expression of anthocyanin biosynthesis genes, encoding dihydroflavonol reductase (DFR), flavonoid-3',5'-hydroxylase (F3'5'H), and anthocyanidin synthase (ANS)
Names used: AnthOMT

Azuma, A.; Ban, Y.; Sato, A.; Kono, A.; Shiraishi, M.; Yakushiji, H.; Kobayashi, S. MYB diplotypes at the color locus affect the ratios of tri/di-hydroxylated and methylated/non-methylated anthocyanins in grape berry skin (2015), Tree Genet. Genomes, 11, 31.
Organisms: Vitis vinifera
Protein: FAOMT (C7AE94) (var. Pinot Noir, gene FAOMT)
Natural substrates and products: anthocyanin O-methyltransferase methylates anthocyanins of both groups, di- and trihydroxylated anthocyanins, quantitative trait locus analyses for the ratios of tri/di-hydroxylated and methylated/non-methylated anthocyanins using a population from an interspecific hybrid cross, relationship between the genotypes of the markers closest to the major quantitative trait loci and the expression levels of anthocyanin biosynthetic genes, overview
Source tissue: berry (enzyme expression ratios in berry skins in populations A and B, MYB diplotype, overview); exocarp (enzyme expression ratios in berry skins in populations A and B, MYB diplotype, overview)
Cloning: gene FAOMT, expression analysis, MYB diplotypes at the color locus affect anthocyanin composition, relationship analysis between the genotypes of the markers closest to the major QTLs and the expression levels of anthocyanin biosynthetic genes
Names used: anthocyanin O-methyltransferase; AOMT

Itoh, N.; Iwata, C.; Toda, H. Molecular cloning and characterization of a flavonoid-O-methyltransferase with broad substrate specificity and regioselectivity from Citrus depressa (2016), BMC Plant Biol., 16, 180 .
Organisms: Citrus depressa
Protein: A0A120MXL9, A0A120MXM2, A0A120MXM3, A0A125T1T4, A0A125T1T5
Natural substrates and products: 4 S-adenosyl-L-methionine + quercetin -> 4 S-adenosyl-L-homocysteine + 3,3',5,7-tetramethoxyquercetin (whole-cell biocatalysis using CdFOMT5 expressed in Escherichia coli cells is performed using quercetin as a substrate, and 3,3',5,7-tetramethylated quercetin is obtained as the final product)
Substrates and products: the flavonoid-O-methyltransferase from Citrus depressa has a broad substrate specificity and regioselectivity; the flavonoid-O-methyltransferase from Citrus depressa has a broad substrate specificity and regioselectivity. Isozyme CdFOMT5 exhibits O-methyltransferase activity for quercetin, naringenin, (-)-epicatechin, and equol using S-adenosyl-L-methionine (SAM) as a methyl donor. The recombinant CdFOMT5 CdFOMT5 can catalyze the O-methylation of at least three hydroxyl groups of quercetin, and di- or tri-O-methylated quercetin products are obtained by this enzymatic reaction. CdFMOT5 prefers flavonol (3-hydroxyflavone) to other flavonoid structures. Thus, substrate structure, especially the C-ring in flavonoids, may strongly affect the substrate preference, including regioselectivity, of CdFOMT5; S-adenosyl-L-methionine + quercetin -> S-adenosyl-L-homocysteine + 3'-methoxyquercetin; S-adenosyl-L-methionine + quercetin -> S-adenosyl-L-homocysteine + 3-methoxyquercetin; S-adenosyl-L-methionine + quercetin -> S-adenosyl-L-homocysteine + 5-methoxyquercetin; S-adenosyl-L-methionine + quercetin -> S-adenosyl-L-homocysteine + 7-methoxyquercetin
Cofactors: S-adenosyl-L-methionine
Metals and ions: the enzyme is an Mg2+-independent O-methyltransferase
Source tissue: fruit; pericarp
Subunits: homodimer (2 * 42030, recombinant His6-tagged enzyme, sequence calculation, 2 * 42000, recombinant His6-tagged enzyme, SDS-PAGE)
Molecular weight: 88000 Da (recombinant His6-tagged enzyme, gel filtration)
pH optimum: 7 (recombinant enzyme)
pH range: 5.5-9 (recombinant enzyme, over 50% activity within this range)
Temperature optimum: 45 °C (recombinant enzyme)
pI: 5.79 (recombinant detagged enzyme, sequence calculation)
Cloning: gene FOMT1, DNA and amino acid sequence determination and analysis, sequence comparisons and phylogenetic analysis; gene FOMT3, DNA and amino acid sequence determination and analysis, sequence comparisons and phylogenetic analysis; gene FOMT4, DNA and amino acid sequence determination and analysis, sequence comparisons and phylogenetic analysis; gene FOMT5, DNA and amino acid sequence determination and analysis, sequence comparisons and phylogenetic analysis, recombinant expression of soluble homodimeric His6-tagged enzyme in Escherichia coli strain BL21(DE3); gene FOMT6, DNA and amino acid sequence determination and analysis, sequence comparisons and phylogenetic analysis
Names used: CdFOMT1; CdFOMT3; CdFOMT4; CdFOMT5; CdFOMT6; flavonoid-O-methyltransferase; FOMT1; FOMT3; FOMT4; FOMT5; FOMT6; Mg2+-independent O-methyltransferase; see also EC 2.1.1.76

Du, H.; Wu, J.; Ji, K.X.; Zeng, Q.Y.; Bhuiya, M.W.; Su, S.; Shu, Q.Y.; Ren, H.X.; Liu, Z.A.; Wang, L.S. Methylation mediated by an anthocyanin, O-methyltransferase, is involved in purple flower coloration in Paeonia (2015), J. Exp. Bot., 66, 6563-6577 .
Organisms: Paeonia suffruticosa, Paeonia tenuifolia
Protein: cv. Gunpohden [Paeonia suffruticosa]
Natural substrates and products: S-adenosyl-L-methionine + a 3'-hydroxyflavonoid -> S-adenosyl-L-homocysteine + a 3'-methoxyflavonoid [Paeonia suffruticosa, Paeonia tenuifolia]
Substrates and products: substrate specificity study using a number of potential substrates including anthocyanidins, anthocyanins, flavonols, flavones, flavan-3-ols, and phenolic acid as substrates based on optimized conditions, overview. Enzyme PsAOMT uses anthocyanins as methoxyl accepters, and acts to methylate the 3'-hydroxyl group of the B-ring with high affinity and efficiency. Pelargonidin 3-O-glucoside is the only tested anthocyanin compound that is not a substrate for PsAOMT. With delphinidin 3-O-glucoside, a sequential methylation occurs at the 3'- and 5'-hydroxyl group on the B-ring. In comparison with the substrates delphinidin 3-O-glucoside, quercetin 3-O-rutinoside, and quercetin, PsAOMT has a higher affinity for cyanidin 3-O-glucoside and cyanidin 3,5-O-diglucoside. Cyanidin-derived anthocyanins are high-affinity substrates for PsAOMT. No activity with the antocyanin pelargonidin 3-O-glucoside and the cyanidin delphinin. The enzyme also shows no activity with kaempferol 3-O-glucoside, kaempferol, apigenin, naringenin, epicatechin, and caffeic acid [Paeonia suffruticosa]; substrate specificity study using a number of potential substrates including anthocyanidins, anthocyanins, flavonols, flavones, flavan-3-ols, and phenolic acid as substrates based on optimized conditions, overview. Enzyme PtAOMT uses anthocyanins as methoxyl accepters, and acts to methylate the 3'-hydroxyl group of the B-ring with high affinity and efficiency. Pelargonidin 3-O-glucoside is the only tested anthocyanin compound that is not a substrate for PtAOMT. With delphinidin 3-O-glucoside, a sequential methylation occurs at the 3'- and 5'-hydroxyl group on the B-ring. In comparison with the substrates delphinidin 3-O-glucoside, quercetin 3-O-rutinoside, and quercetin, PtAOMT has a higher affinity for cyanidin 3-O-glucoside and cyanidin 3,5-O-diglucoside. Cyanidin-derived anthocyanins are high-affinity substrates for PtAOMT. No activity with the antocyanin pelargonidin 3-O-glucoside and the cyanidin delphinin. The enzyme also shows no activity with kaempferol 3-O-glucoside, kaempferol, apigenin, naringenin, epicatechin, and caffeic acid [Paeonia tenuifolia]; S-adenosyl-L-methionine + 3'-methoxydelphinidin 3-O-glucoside -> S-adenosyl-L-homocysteine + 3',5'-dimethoxydelphinidin 3-O-glucoside [Paeonia suffruticosa, Paeonia tenuifolia]; S-adenosyl-L-methionine + cyanidin -> S-adenosyl-L-homocysteine + 3'-methoxycyanidin (very low activity) [Paeonia suffruticosa]; S-adenosyl-L-methionine + cyanidin 3,5-O-diglucoside -> S-adenosyl-L-homocysteine + 3'-methoxycyanidin 3,5-O-diglucoside [Paeonia tenuifolia]; S-adenosyl-L-methionine + cyanidin 3,5-O-diglucoside -> S-adenosyl-L-homocysteine + 3'-methoxycyanidin 3,5-O-diglucoside (substrate binding structure, modelling, overview) [Paeonia suffruticosa]; S-adenosyl-L-methionine + cyanidin 3-O-glucoside -> S-adenosyl-L-homocysteine + 3'-methoxycyanidin 3-O-glucoside [Paeonia suffruticosa, Paeonia tenuifolia]; S-adenosyl-L-methionine + delphinidin 3-O-glucoside -> S-adenosyl-L-homocysteine + 3'-methoxydelphinidin 3-O-glucoside [Paeonia suffruticosa, Paeonia tenuifolia]; S-adenosyl-L-methionine + luteolin -> S-adenosyl-L-homocysteine + 3'-methoxyluteolin (very low activity) [Paeonia suffruticosa]; S-adenosyl-L-methionine + luteolin -> S-adenosyl-L-homocysteine + 3'-methoxyluteolin (low activity) [Paeonia tenuifolia]; S-adenosyl-L-methionine + luteolin 7-O-glucoside -> S-adenosyl-L-homocysteine + 3'-methoxyluteolin 7-O-glucoside (low activity) [Paeonia suffruticosa, Paeonia tenuifolia]; S-adenosyl-L-methionine + quercetin -> S-adenosyl-L-homocysteine + 3'-methoxyquercetin [Paeonia suffruticosa, Paeonia tenuifolia]; S-adenosyl-L-methionine + quercetin 3-O-rutinoside -> S-adenosyl-L-homocysteine + 3'-methoxyquercetin 3-O-rutinoside [Paeonia suffruticosa, Paeonia tenuifolia]
Cofactors: S-adenosyl-L-methionine [Paeonia suffruticosa, Paeonia tenuifolia]
Metals and ions: Ca2+ (activates, less effective compared to Mg2+) [Paeonia suffruticosa]; Co2+ (activates, less effective compared to Mg2+) [Paeonia suffruticosa]; Mg2+ (best activating cation, optimal at 1 mM) [Paeonia suffruticosa]; Mn2+ (activates, less effective compared to Mg2+) [Paeonia suffruticosa]; Zn2+ (activates, less effective compared to Mg2+) [Paeonia suffruticosa]
KM: 0.00106 mM for cyanidin 3,5-O-diglucoside (recombinant enzyme, pH 7.5, temperature not specified in the publication) [Paeonia suffruticosa]; 0.00176 mM for cyanidin 3-O-glucoside (recombinant enzyme, pH 7.5, temperature not specified in the publication) [Paeonia suffruticosa]; 0.00411 mM for delphinidin 3-O-glucoside (recombinant enzyme, pH 7.5, temperature not specified in the publication) [Paeonia suffruticosa]; 0.00433 mM for quercetin (recombinant enzyme, pH 7.5, temperature not specified in the publication) [Paeonia suffruticosa]; 0.0123 mM for quercetin 3-O-rutinoside (recombinant enzyme, pH 7.5, temperature not specified in the publication) [Paeonia suffruticosa]; 0.147 mM for luteolin 7-O-glucoside (recombinant enzyme, pH 7.5, temperature not specified in the publication) [Paeonia suffruticosa]
kcat: 0.00022 s-1 for luteolin 7-O-glucoside (recombinant enzyme, pH 7.5, temperature not specified in the publication) [Paeonia suffruticosa]; 0.00983 s-1 for quercetin (recombinant enzyme, pH 7.5, temperature not specified in the publication) [Paeonia suffruticosa]; 0.0947 s-1 for delphinidin 3-O-glucoside (recombinant enzyme, pH 7.5, temperature not specified in the publication) [Paeonia suffruticosa]; 0.128 s-1 for cyanidin 3,5-O-diglucoside (recombinant enzyme, pH 7.5, temperature not specified in the publication) [Paeonia suffruticosa]; 0.162 s-1 for cyanidin 3-O-glucoside (recombinant enzyme, pH 7.5, temperature not specified in the publication) [Paeonia suffruticosa]; 0.192 s-1 for quercetin 3-O-rutinoside (recombinant enzyme, pH 7.5, temperature not specified in the publication) [Paeonia suffruticosa]
kcat/KM: 0.0015 mM-1 s-1 for luteolin 7-O-glucoside (recombinant enzyme, pH 7.5, temperature not specified in the publication) [Paeonia suffruticosa]; 2.27 mM-1 s-1 for quercetin (recombinant enzyme, pH 7.5, temperature not specified in the publication) [Paeonia suffruticosa]; 15.61 mM-1 s-1 for quercetin 3-O-rutinoside (recombinant enzyme, pH 7.5, temperature not specified in the publication) [Paeonia suffruticosa]; 23.1 mM-1 s-1 for delphinidin 3-O-glucoside (recombinant enzyme, pH 7.5, temperature not specified in the publication) [Paeonia suffruticosa]; 92.045 mM-1 s-1 for cyanidin 3-O-glucoside (recombinant enzyme, pH 7.5, temperature not specified in the publication) [Paeonia suffruticosa]; 120.75 mM-1 s-1 for cyanidin 3,5-O-diglucoside (recombinant enzyme, pH 7.5, temperature not specified in the publication) [Paeonia suffruticosa]
Specific activity: 0.000003 µmol/min/mg (recombinant enzyme, pH 7.5, temperature not specified in the publication, substrate luteolin) [Paeonia suffruticosa]; 0.000024 µmol/min/mg (recombinant enzyme, pH 7.5, temperature not specified in the publication, substrate cyanidin) [Paeonia suffruticosa]; 0.000125 µmol/min/mg (recombinant enzyme, pH 7.5, temperature not specified in the publication, substrate luteolin) [Paeonia tenuifolia]; 0.000134 µmol/min/mg (recombinant enzyme, pH 7.5, temperature not specified in the publication, substrate luteolin 7-O-glucoside) [Paeonia tenuifolia]; 0.00105 µmol/min/mg (recombinant enzyme, pH 7.5, temperature not specified in the publication, substrate quercetin) [Paeonia tenuifolia]; 0.0013 µmol/min/mg (recombinant enzyme, pH 7.5, temperature not specified in the publication, substrate delphinidin 3-O-glucoside) [Paeonia tenuifolia]; 0.00178 µmol/min/mg (recombinant enzyme, pH 7.5, temperature not specified in the publication, substrate cyanidin 3,5-di-O-glucoside) [Paeonia tenuifolia]; 0.00181 µmol/min/mg (recombinant enzyme, pH 7.5, temperature not specified in the publication, substrate quercetin 3-O-rutinoside) [Paeonia tenuifolia]; 0.0023 µmol/min/mg (recombinant enzyme, pH 7.5, temperature not specified in the publication, substrate cyanidin 3-O-glucoside) [Paeonia tenuifolia]; 0.082 µmol/min/mg (recombinant enzyme, pH 7.5, temperature not specified in the publication, substrate delphinidin 3-O-glucoside) [Paeonia suffruticosa]; 0.085 µmol/min/mg (recombinant enzyme, pH 7.5, temperature not specified in the publication, substrate quercetin) [Paeonia suffruticosa]; 0.107 µmol/min/mg (recombinant enzyme, pH 7.5, temperature not specified in the publication, substrate cyanidin 3,5-O-diglucoside) [Paeonia suffruticosa]; 0.121 µmol/min/mg (recombinant enzyme, pH 7.5, temperature not specified in the publication, substrate luteolin 7-O-glucoside) [Paeonia suffruticosa]; 0.139 µmol/min/mg (recombinant enzyme, pH 7.5, temperature not specified in the publication, substrate cyanidin 3-O-glucoside) [Paeonia suffruticosa]; 0.165 µmol/min/mg (recombinant enzyme, pH 7.5, temperature not specified in the publication, substrate quercetin 3-O-rutinoside) [Paeonia suffruticosa]
Function: evolution (the catalytic activity of Paeonia tenuifolia PtAOMT is much lower than that of Paeonia suffruticosa PsAOMT (approximately 60fold lower), the two enzymes show identical substrate specificity) [Paeonia suffruticosa, Paeonia tenuifolia]; enzyme structure homology modeling using the three-domensional structure of caffeoyl-CoA 3-O-methyltransferase (CCoAOMT, PDB ID 1SUI) from alfalfa, substrate binding sites are predicted by docking Cy3G5G with the PsAOMT dimer 3D model. Molecular model of the PsAOMT active site. Structure-function analysis [Paeonia suffruticosa]; enzyme structure homology modeling using the three-domensional structure of caffeoyl-CoA 3-O-methyltransferase (CCoAOMT, PDB ID 1SUI) from alfalfa. Structure-function analysis [Paeonia tenuifolia]
Source tissue: flower [Paeonia suffruticosa, Paeonia tenuifolia]; leaf [Paeonia suffruticosa]; leaf (low level) [Paeonia tenuifolia]; developmental expression of enzyme PsAOMT, and determination of flavonoid profile, overview [Paeonia suffruticosa]; developmental expression of enzyme PtAOMT, and determination of flavonoid profile, overview [Paeonia tenuifolia]; petal [Paeonia suffruticosa, Paeonia tenuifolia]; root (low level) [Paeonia suffruticosa, Paeonia tenuifolia]; sepal [Paeonia suffruticosa, Paeonia tenuifolia]; stem [Paeonia tenuifolia]; stem (low level) [Paeonia suffruticosa]
Variants: G13E (site-directed mutagenesis, the mutant shows increased activity compared to wild-type) [Paeonia tenuifolia]; L87A (site-directed mutagenesis, the mutant shows highly decreased catalytic efficency, the observed in vitro catalytic efficiency of PtAOMT-L87R mutant is equal to that of Paeonia tenuifolia PtAOMT wild-type) [Paeonia suffruticosa]; L87R (site-directed mutagenesis, the mutant shows highly decreased catalytic efficency, the observed in vitro catalytic efficiency of PtAOMT-L87R mutant is equal to that of Paeonia tenuifolia PtAOMT wild-type) [Paeonia suffruticosa]; R87L (site-directed mutagenesis, the mutant shows highly increased catalytic efficency, the observed in vitro catalytic efficiency of PtAOMT-R87L mutant is equal to that of Paeonia suffruticosa PsAOMT wild-type) [Paeonia tenuifolia]; T205R (site-directed mutagenesis, the mutant shows increased activity compared to wild-type) [Paeonia tenuifolia]; T85A (site-directed mutagenesis, the mutant shows increased activity compared to wild-type) [Paeonia tenuifolia]
Subunits: x * 66000, recombinant of MBP-tagged enzyme, SDS-PAGE, x * 26000, about, native enzyme, sequence calculation [Paeonia suffruticosa, Paeonia tenuifolia]
pH optimum: 7.5 (recombinant enzyme) [Paeonia suffruticosa, Paeonia tenuifolia]
pH range: 6.5-8.5 (activity range, recombinant enzyme) [Paeonia suffruticosa]
Cloning: sequence comparisons, recombinant expression of MBP-tagged enzyme in Nicotiana tabacum cv. Nc89 leaves and in Fragaria x ananassa cv. Hongyan ripening fruits via transfection with Agrobacterium strain EHA105, quantitative PCR enzyme expression analysis, analysis of flavonoid contents in the transgenic plants [Paeonia suffruticosa]; sequence comparisons, recombinant expression of MBP-tagged enzyme in Nicotiana tabacum cv. Nc89 leaves and in Fragaria × ananassa cv. Hongyan ripening fruits via transfection with Agrobacterium strain EHA105, quantitative PCR enzyme expression analysis, analysis of flavonoid contents in the transgenic plants [Paeonia tenuifolia]
Names used: anthocyanin O-methyltransferase [Paeonia suffruticosa, Paeonia tenuifolia]; AOMT [Paeonia suffruticosa, Paeonia tenuifolia]; PsAOMT [Paeonia suffruticosa]; PtAOMT [Paeonia tenuifolia]; type II OMT [Paeonia suffruticosa, Paeonia tenuifolia]